Data on one enzyme class from the literature (BRENDA)
Reaction: 2-Aminobenzenesulfonate + NADH + H+ + O2 = 2,3-dihydroxybenzenesulfonate + NH3 + NAD+
Natural substrates and products in Alcaligenes sp.: 2-aminobenzenesulfonate + NADH + H+ + O2 -> ? (initial step in degradation of of 2-aminobenzenesulfonate) [Junker 1994b]; 2-aminobenzenesulfonate + NADH + O2 -> 3-sulfocatechol + NH3 + NAD+ (enables utilization of 2-aminobenzenesulfonate as sole carbon and energy source) [Mampel 1999]
Substrates and products in Alcaligenes sp.: 2-Aminobenzenesulfonate + NADH + H+ + O2 -> 3-Sulfocatechol + NH3 + NAD+ [Junker 1994a]; 2-aminobenzenesulfonate + NADH + O2 -> 3-sulfocatechol + NH3 + NAD+ [Mampel 1999]; 4-toluenesulfonate + NADH + O2 -> ? [Mampel 1999]; benzenesulfonate + NADH + O2 -> ? [Mampel 1999]
Cofactors in Alcaligenes sp.: iron-sulfur centre (one [2Fe-2S] Rieske center per alpha-subunit) [Mampel 1999]; NADH [Mampel 1999]
Metals and ions in Alcaligenes sp.: Iron (required) [Mampel 1999]
Inhibitors (-) in Alcaligenes sp.: o-phenanthroline [Mampel 1999]
KM in Alcaligenes sp.: 0.018 mM for benzenesulfonate [Mampel 1999]; 0.029 mM for 2-Aminobenzenesulfonate [Mampel 1999]; 0.108 mM for 4-toluenesulfonate [Mampel 1999]
Source tissue in Alcaligenes sp.: culture condition:2-aminobenzenesulfonate-grown cell [Junker 1994b]
Subunits in Alcaligenes sp.: tetramer (alpha-beta, 2 * 46000 + 2 * 16000, SDS-PAGE) [Mampel 1999]
Molecular weight in Alcaligenes sp.: 16000 Da (alpha-beta, 2 * 46000 + 2 * 16000, SDS-PAGE) [Mampel 1999]; 46000 Da (alpha-beta, 2 * 46000 + 2 * 16000, SDS-PAGE) [Mampel 1999]; 134000 Da (gel filtration) [Mampel 1999]
pH optimum in Alcaligenes sp.: 7.5 [Mampel 1999]
Temperature optimum in Alcaligenes sp.: 35 °C [Mampel 1999]
Stability in Alcaligenes sp.: sensitive to freezing and thawing and exposure to air [Mampel 1999]
Natural substrates and products in Alcaligenes sp. O-1: 2-aminobenzenesulfonate + NADH + H+ + O2 -> 2,3-dihydroxybenzenesulfonate + NH3 + NAD+ (2-aminobenzenesulfonate is used in the manufacture of dyes and pharmaceuticals, and, typical of xenobiotic aryl-sulfonates. The compound is degraded in few native environments, e.g. by Alcaligenes sp. strain O-1, the overall degradative process for ABS in strain O-1 is complex, overview. The pathway shows both split operons and dispersed pathway genes, and no transcriptional regulator) [Ruff 2010]
Substrates and products in Alcaligenes sp. O-1: 2-aminobenzenesulfonate + NADH + H+ + O2 -> 2,3-dihydroxybenzenesulfonate + NH3 + NAD+ (i.e. orthanilate or ABS) [Ruff 2010]
Cofactors in Alcaligenes sp. O-1: FAD (part of the reductive component) [Ruff 2010]; NADH [Ruff 2010]
Function in Alcaligenes sp. O-1: metabolism (Alcaligenes sp. O-1 inducibly deaminates 2-aminobenzenesulfonate via dioxygenation to 3-sulfocatechol, which is desulfonated during meta ring-cleavage to yield 2-hydroxymuconate. This intermediate is transformed through the oxalocrotonate-branch of the sulfocatechol meta-pathway, overview. The pathway shows both split operons and dispersed pathway genes, and no transcriptional regulator, overview. The overall degradative process for ABS in strain O-1 is complex, overview) [Ruff 2010]
Subunits in Alcaligenes sp. O-1: the enzyme is composed of two components, AbsAa and AbsAb [Ruff 2010]
Cloning in Alcaligenes sp. O-1: gene absAa, DNA and amino acid sequence determination and analysis. Six genes of the abs cluster are co-transcribed and contain the genes, absAa and absAb, for two subunits of the oxygenase component of the ABS-dioxygenase system. Sequence comparisons, overview [Ruff 2010]; gene absAb, DNA and amino acid sequence determination and analysis. Six genes of the abs cluster are co-transcribed and contain the genes, absAa and absAb, for two subunits of the oxygenase component of the ABS-dioxygenase system. Sequence comparisons, overview [Ruff 2010]

Natural substrates and products in Alcaligenes sp. 0-1: 2-aminobenzenesulfonate + NADH + H+ + O2 -> ? (initial step in degradation of of 2-aminobenzenesulfonate) [Junker 1994b]

Enzyme: EC 1.14.12.14: 2-aminobenzenesulfonate 2,3-dioxygenase.
Class: Oxidoreductases > Acting on paired donors, with incorporation or reduction of molecular oxygen > With NADH or NADPH as one donor, and incorporation of two atoms of oxygen into the other donor
Synonyms: 2-Aminobenzenesulfonate dioxygenase, 2-Aminosulfobenzene 2,3-dioxygenase, 2AS dioxygenase, ABS-dioxygenase, ABSDOS, Oxygenase, 2-aminobenzenesulfonate di-
KEGG pathways: Benzoate degradation; Microbial metabolism in diverse environments
MetaCyc pathways: 4-toluenesulfonate degradation II; orthanilate degradation
Protein in Alcaligenes sp.: mutant of strain O-1 [Junker 1994a]; studied in [Junker 1994b, Mampel 1999]
Names used in Alcaligenes sp.: ABSDOS [Mampel 1999]
Protein in Alcaligenes sp. O-1: absAb (Q9RBG4), absAa (Q9RBG5) (absAb (Q9RBG4): AbsAb, enzyme component; DSM 6325, six genes of the abs cluster are co-transcribed and contain the genes for two subunits of the oxygenase component of the ABS-dioxygenase system; absAa (Q9RBG5): AbsAa, enzyme component; DSM 6325, six genes of the abs cluster are co-transcribed and contain the genes for two subunits of the oxygenase component of the ABS-dioxygenase system) [Ruff 2010]
Names used in Alcaligenes sp. O-1: ABS-dioxygenase [Ruff 2010]

References:
[Junker 1994a] Junker, F.; Field, J.A.; Bangerter, F.; Ramsteiner, K.; Kohler, H.P.; Joannou, C.L.; Mason, J.R.; Leisinger, T.; Cook, A.M. Oxygenation and sponataneous deamination of 2-aminobenzenesulphonic acid in Alcaligenes sp. strain O-1 with subsequent meta ring cleavage and spontaneous desulphonation to 2-hydroxymuconic acid (1994), Biochem. J., 300, 429-436.
[Junker 1994b] Junker, F.; Leisinger, T.; Cook, A.M. 3-Sulfocatechol 2,3-dioxygenase and other dioxygenases (EC 1.13.11.2 and EC 1.14.12.) in the degradative pathways of 2-aminobenzenesulfonic, benzenesulfonic and 4-toluenesulfonic acids in Alcaligenes sp. strain O-1 (1994), Microbiology, 140, 1713-1722.
[Mampel 1999] Mampel, J.; Ruff, J.; Junker, F.; Cook, A.M. The oxygenase component of the 2-aminobenzenesulfonate dioxygenase system from Alcaligenes sp. strain O-1 (1999), Microbiology, 145, 3255-3264.
[Ruff 2010] Ruff, J.; Smits, T.H.; Cook, A.M.; Schleheck, D. Identification of two vicinal operons for the degradation of 2-aminobenzenesulfonate encoded on plasmid pSAH in Alcaligenes sp. strain O-1 (2010), Microbiol. Res., 165, 288-199.